Pathway rewiring associated to different biological transitions
Pathway crosstalk perturbation network modeling for identification of connectivity changes induced by diabetic neuropathy and pioglitazone. Guillermo de Anda-Jáuregui, et al. BMC Syst Biol. 2019;13:1. PMC6322225, F5

Pathway rewiring associated to different biological transitions. Each panel shows a network of communities identified in each transition: health to disease in panel a, disease to treatment in panel b, and treatment to health in panel c. In panel a, the “GPCR signaling community” is connected to the “ECM organization community” but not to the “neuronal system community.” In panel b, only four communities—“ECM organization community,” “GPCR signaling community,” “SLC-mediated transport community,” and “neuronal system community”—survived with no connections between communities. In panel c, the “GPCR signaling community” exhibits a rewiring, with a new connection (shown with a thicker line in the image) to the “neuronal system community.” A gray outline indicates the community that contains the “hemostasis” pathway, which changes in each transition as a consequence of pathway rewiring: it initially belongs to the “GPCR signaling community,” it is not found in any community in panel b (as it is not perturbed in this transition), and finally, it belongs to the “ECM organization community”

Text mining of the figure suggests these Homo sapiens genes: FZD4, NMUR1, LPAR3, LGR6, MRGPRX3, MRGPRX4, GPR151, OXER1, GPRC6A, MRGPRX1, VN1R17P, GPR166P, GRM1, GRM2, GRM3, GRM4, GRM5, GRM6, GRM7, GRM8, CASR, GABBR1, GABBR2, GPR156, GPR158, GPR179, GPRC5A, GPRC5B, GPRC5C, GPRC5D, COL6A1, COL6A2, COL6A3, COL6A5, COL6A6, COL7A1, COL8A1, COL8A2, COL9A1, COL9A2, COL9A3, COL10A1, COL11A1, COL11A2, COL12A1, COL13A1, COL14A1, COL15A1, COL16A1, COL17A1, COL18A1, COL19A1, COL20A1, COL21A1, COL22A1, COL23A1, COL24A1, COL25A1, COL26A1, COL27A1, COL28A1, COL1A1, COL1A2, COL4A1, COL4A2, COL4A3, COL4A4, COL4A5, COL4A6, COL5A1, COL5A2, COL5A3, LONP1
